Organism: Homo sapiens
Source: CORUM
Cell line: HeLa cells
Purification: anti tag coimmunoprecipitation
Reference: PMID 20462495

Subunits (4):
- NBAS (NBAS subunit of NRZ tethering complex): NBAS subunit of NRZ tethering complex
- RINT1 (RAD50 interactor 1): RAD50-interacting protein 1
- ZW10 (zw10 kinetochore protein): Centromere/kinetochore protein zw10 homolog
- ZWILCH (zwilch kinetochore protein): Protein zwilch homolog

Complex: NBAS-RINT1-ZW10-ZWILCH complex
The evolutionarily conserved NBAS-RINT1-ZW10-ZWILCH complex likely acts as a tethering complex for retrograde trafficking of COPI vesicles from the Golgi to the endoplasmic reticulum.
Synonyms: NAG-RINT1-ZW10-ZWILCH complex; NRZ complex
Functions: retrograde vesicle-mediated transport, Golgi to endoplasmic reticulum
